Organism: Saccharomyces cerevisiae S288C
Source: YeastCyc 27.5

Reactions in order:
1. a 2,3,4-saturated fatty acid + coenzyme A + ATP => a 2,3,4-saturated fatty acyl CoA + diphosphate + AMP (EC 6.2.1)
   enzyme: long chain fatty acyl:CoA synthetase, encoded by FAA1 (YOR317W), FAA4 (YMR246W)
   enzyme: acyl-CoA synthase, encoded by FAA3 (YIL009W)
   enzyme: 2,3,4-saturated fatty acyl-CoA ligase, encoded by FAA2 (YER015W); cofactors: Mg2+; evidence: experimental, PMID 7962057, 8027063, 8206942, 8670886, 22493507
2. a 2,3,4-saturated fatty acyl CoA + oxygen => a (2E)-2-enoyl-CoA + hydrogen peroxide (EC 1.3.3.6)
   enzyme: fatty-acyl coenzyme A oxidase, encoded by POX1 (YGL205W)
   enzyme: acyl-CoA oxidase, encoded by POX1 (YGL205W); activated by oleate; evidence: experimental, PMID 3332968, 8993556, 20836122, 2189786, 11431484, 8662598, 8670793
3. a (2E)-2-enoyl-CoA + H2O => a 2,3,4-saturated (3R)-3-hydroxyacyl-CoA (EC 4.2.1.119)
   enzyme: trans-2-enoyl-CoA hydratase 2, encoded by FOX2 (YKR009C); evidence: experimental, PMID 1551874, 10497229, 16574148
4. a 2,3,4-saturated (3R)-3-hydroxyacyl-CoA + NAD+ => a 2,3,4-saturated 3-oxoacyl-CoA + NADH + H+ (EC 1.1.1)
   enzyme: 3-hydroxyacyl-CoA dehydrogenase, encoded by FOX2 (YKR009C); evidence: experimental, PMID 1551874, 10497229, 16574148
5. a 2,3,4-saturated 3-oxoacyl-CoA + coenzyme A => a 2,3,4-saturated fatty acyl CoA + acetyl-CoA (EC 2.3.1.16)
   enzyme: 3-oxoacyl CoA thiolase, encoded by POT1 (YIL160C); evidence: experimental, PMID 7754706, 1715273, 19470242, 9402066, 7812714

Genes (8): FAA1, FAA4, FAA3, FAA2, POX1, FOX2, POT1, FAT1

This is the pathway fatty acid β-oxidation (peroxisome)

Identifier: PWY-7288
Pathway class: Fatty Acid Degradation
Linked pathways: a (2E)-2-enoyl-CoA -> oleate β-oxidation (isomerase-dependent) -> oleate β-oxidation (reductase-dependent)
Evidence: experimental
References: PMID 8685242, 12697341, 17028011, 3332968, 7499202, 12052836, 12601005, 8206942, 7962057, 8027063, 22493507, 2189786, 11431484, 5325972, 8662598, 8670793, 8993556, 1551874, 10497229, 16574148, 7754706, 19470242, 8670886

Summary:
General background

In contrast to mammals where peroxisomal and mitochondrial pathways of oxidative fatty acid degradation exist the fatty acid β-oxidation in Saccharomyces cerevisiae is exclusively carried out in peroxisomes. Fatty acid β-oxidation is a crucial component in a process that supplies energy to the cell for maintenance and growth and as such has been thoroughly investigated for a long time [PMID 8685242].

Saccharomyces cerevisiae is able to grow on various carbon sources including fatty acids. Saturated fatty acids or fatty acids with trans-double bonds at even-numbered positions can be completely degraded in the β-oxidation cycle (this pathway). The β-oxidation of fatty acids is a straightforward process which requires the participation of three enzymes, i.e. acyl-CoA oxidase (POX1), the multifunctional hydratase/dehydrogenase (FOX2) and the thiolase (POT1). At the end of the process stands a saturated fatty acid shortened by 2 carbon units (acetyl-CoA) which is further metabolized in the tricarboxylic acid cycle (see TCA cycle II (plants and fungi)) [PMID 12697341]. However, unsaturated fatty acids with cis- or trans-double bonds at odd-numbered positions or cis-double bonds at even-numbered positions entails the involvement of so-called auxiliary enzymes (see oleate β-oxidation (isomerase-dependent), oleate β-oxidation (thioesterase-dependent) and oleate β-oxidation (reductase-dependent)). 

Besides the location and certain biochemical differences β-oxidation of fatty acids in Saccharomyces cerevisiae is distinguished by the stereo-specificity of their multifunctional enzyme/protein (MFE/P) from other organisms. While yeast exclusively employs the enzyme catalyzing the (3R)-hydroxyacyl-CoA variety, plants have a pronounced S stereo-specificity (see fatty acid β-oxidation II (plant peroxisome)) and animals can both utilize S- and R-stereo-specific compounds (see fatty acid β-oxidation VI (mammalian peroxisome)) [PMID 17028011]. It has been proposed that the evolutionary development of the 3R-variant of the yeast pathway was the result of the overall function rather than the compound stereo-specificity as the chirality of the intermediates could be changed in yeast by replacing yeast MFE with rat peroxisomal MFE which had no influence on the growth of yeast on oleate [PMID 7499202]. 

About this pathway

Prior to the process of breaking down saturated fatty acids in the peroxisomal β-oxidation cycle, fatty acids of varying length need to be transported from the cytoplasm across the peroxisomal membrane and activated by acyl-CoA synthetases/ligases. The process of how fatty acids are taken up has been a matter of debate for some time and various models from passive diffusion to vectorial acylation and a combination of both have been proposed (reviewed in [PMID 12697341]. Experimental evidence point out a close relationship between fatty acid transporter proteins such as the bifunctional FAT1 (long chain fatty acid transport and very long chain fatty acid activation) [PMID 12052836, 12601005], peroxisomal acyl-CoA synthases/ligases (FAA1-4) [PMID 8206942, 7962057, 8027063] and ABC transporter proteins such as PXA1 and 2 [PMID 8670886]. A current model proposes that acyl-CoA's are hydrolyzed before transported across the peroxisomal membrane, re-esterified after the entry into the peroxisomes by acyl-CoA synthases (e.g. FAA2 and possibly FAT1) in concord with the PXA1/2 complex which delivers the acyl-group from the cytoplasm to the peroxisomal matrix [PMID 22493507].

The first enzymatic conversion of the β-oxidation cycle is catalyzed by the fatty acyl-CoA oxidase (POX1) and regarded as the rate-limiting step of the pathway [PMID 2189786, 11431484]. All of the enzymes involved in the peroxisomal fatty acid β-oxidation are inducible by fatty acids (e.g. oleate) which also causes increased proliferation of the peroxisomal compartment [PMID 5325972, 3332968]. This dual event is under the control of the transcription factors PIP2-OAF1 [PMID 8662598, 8670793] which have been shown to bind to the upstream activation sequence (UAS1) of the oleate response element (ORE1) responsible for activating POX1 and other fatty acid β-oxidation enzymes [PMID 8993556]. The regulation of those enzymes also involves the transcription factor ADR1 which has been shown to act indirectly through influencing the transcription of PIP2-OAF1 [PMID 11431484].

The multifunctional protein type 2 (FOX2) catalyzing a hydratase and dehydrogenase reaction was shown to have a pronounced stereo-specificity towards the 3R-isomer of the hydroxyacyl-CoA [PMID 1551874]. The enzyme possesses two dehydrogenase domains, one responsible for catalyzing medium- and long-chain fatty acyl-CoA's whereas the second dehydrogenase domain preferred short-chain fatty acyl-CoA esters. Both dehydrogenase activities have been shown necessary for yeast growth when fatty acids were the only source of carbon [PMID 10497229, 16574148].

The last step in the pathway is carried out by the 3-ketoacyl-CoA thiolase (POT1) which catalyzes the thiolytic cleavage to yield a C2-shortened acyl-CoA and acetyl-CoA [PMID 7754706]. Interestingly, the 3-ketoacyl-CoA thiolase had also been demonstrated to exhibit antifungal activities, hence the enzyme represents an natural anti-fungicide occurring in yeast peroxisomes [PMID 19470242].
